Thiamine diphosphate biosynthesis in Blochmanniella pennsylvanica (strain BPEN)

Class: Cofactor biosynthesis

Member: tRNA sulfurtransferase, gene thiI (BPEN_246), UniProt Q493G5, EC 2.8.1.4
  [ThiI sulfur-carrier protein]-S-sulfanyl-L-cysteine + a uridine in tRNA + 2 reduced [2Fe-2S]-[ferredoxin] + ATP + H(+) = [ThiI sulfur-carrier protein]-L-cysteine + a 4-thiouridine in tRNA + 2 oxidized [2Fe-2S]-[ferredoxin] + AMP + diphosphate [RHEA:24176]
  [ThiS sulfur-carrier protein]-C-terminal Gly-Gly-AMP + S-sulfanyl-L-cysteinyl-[cysteine desulfurase] + AH2 = [ThiS sulfur-carrier protein]-C-terminal-Gly-aminoethanethioate + L-cysteinyl-[cysteine desulfurase] + A + AMP + 2 H(+) [RHEA:43340]
  Location: Cytoplasm
  Evidence for the pathway: by sequence model
